MNXR195175: laccase

Reaction: L-dopa + O2 = Acceptor + 2 H2O
Not balanced or not checked.
Compounds:
- L-dopa (MNXM279; chebi:57504), C9H11NO4, charge 0, SMILES [NH3+][C@@H](CC1=CC=C(O)C(O)=C1)C(=O)[O-]
- O2 (MNXM735438; chebi:15379), O2, charge 0, SMILES O=O
- Acceptor (MNXM8975; keggC:C00028)
- H2O (WATER; mnx:WATER), H2O, charge 0, SMILES [H]O[H]
EC numbers: 1.10.3.2 (laccase)

The same reaction in each source database:
- SABIO-RK 15791: O2 + L-Dopa = 2 H2O + Oxidized donor
